# GSK 256471
Type: synthetic organic

Targets:
1. NK3 receptor (antagonist, selective; pKi 8.1; guinea pig; PMID 19879867)
2. NK3 receptor [TACR3] (antagonist, selective; pKi 9.0; human; PMID 19117759)